Operon: Sugar Uptake (SMP0002207, PW002275)

Organism: Escherichia coli
Category: Metabolite Pathway / Signaling

Description:
The ptsHI-crr operon in E. coli contains three genes which encode proteins that are part of the phosphoenolpyruvate-dependent sugar phosphotransferase system (PEP group translocation or sugar PTS). This is an active transport system used to bring sugars such as glucose and mannose into the cell. The operon can be activated by the cAMP-activated global transcriptional regulator CRP (CAP), which binds upstream of the promoter region and interacts with RNA polymerase, activating transcription of the operon. The operon can also be inhibited in several locations by various proteins. The catabolite repressor/activator protein Cra can bind to the promoter region, and depending on the binding of CRP, can either activate the operon's transcription if CRP is not bound, or can inhibit it if CRP is bound. Protein mlc is a repressor that can bind to the promoter region of the operon, repressing transcription. It is involved in the repression and regulation of other proteins involved in the sugar PTS. Finally, the N-acetylglucosamine repressor can bind to the promoter region after being activated by the binding of N-acetyl-D-glucosamine 6-phosphate, allowing it to inhibit transcription of the operon. The first gene in the operon, ptsH, encodes the phosphocarrier protein HPr, which is a general carrier protein in the sugar PTS that is not specific to the sugar being transported by the system. It takes a phosphoryl group from phosphoenolpyruvate (PEP) and transfers it to the EIIA domain of the carrier. The second gene, ptsI, encodes phosphoenolpyruvate-protein phosphotransferase, another component of the sugar PTS that is not specific to the sugar. This enzyme is responsible for transferring the phosphoryl group from PEP to the protein HPr. The final gene in the operon, crr, encodes theglucose-specific phosphotransferase enzyme IIA component, which combines with the PTS system N-acetylmuramic acid-specific EIIBC component to form the Enzyme E II protein. First, EIIA takes the phosphoryl group from HPr and transfers it to EIIB. Then EIIB transfers it across the cell membrane to EIIC via glucose, forming glucose-6-phosphate, which does not exit the cell naturally, allowing more glucose to be pumped into the cell forming a gradient.

Proteins:
DNA-directed RNA polymerase subunit beta (rpoB, P0A8V2); DNA-directed RNA polymerase subunit beta' (rpoC, P0A8T7); cAMP-activated global transcriptional regulator CRP (crp, P0ACJ8); RNA polymerase, sigma 70 (sigma D) factor (rpoD, P00579); DNA-directed RNA polymerase subunit alpha (rpoA, P0A7Z4)

Reactions:
1. CRP-cAMP DNA-binding transcriptional dual regulator (crp) => CRP-cAMP DNA-binding transcriptional dual regulator (crp) (the change is not specified)
2. RNA polymerase sigma 70 (rpoC, rpoB, rpoA, rpoD) => RNA polymerase sigma 70 (rpoC, rpoB, rpoA, rpoD) (the change is not specified)
3. RNA polymerase sigma 70 (rpoC, rpoB, rpoA, rpoD) => Promoter + RNA polymerase sigma 70 (rpoC, rpoB, rpoA, rpoD)

References:
PMID 21070640, PMID 7852310, PMID 8106445, PMID 2457575, PMID 15520470, PMID 11139621, PMID 21115656, PMID 2411636, PMID 2960675, PMID 9205837, PMID 8764513, PMID 9278503, PMID 16738553, PMID 6280141, PMID 6280140, PMID 2198273, PMID 1851954